Organism: Shewanella sp. (strain MR-4)

Sub-pathway: deamido-NAD(+) from nicotinate D-ribonucleotide
Step 1 of 1: Probable nicotinate-nucleotide adenylyltransferase, gene nadD (Shewmr4_0994), UniProt Q0HLJ3, EC 2.7.7.18
  nicotinate beta-D-ribonucleotide + ATP + H(+) = deamido-NAD(+) + diphosphate [RHEA:22860]
  Evidence for the pathway: by sequence model

Sub-pathway: quinolinate from iminoaspartate
Step 1 of 1: Quinolinate synthase, gene nadA (Shewmr4_2025), UniProt Q0HIL9, EC 2.5.1.72
  iminosuccinate + dihydroxyacetone phosphate => quinolinate + phosphate + 2 H2O + H(+) [RHEA:25888]
  Cofactors: [4Fe-4S] cluster
  Location: Cytoplasm
  Evidence for the pathway: by sequence model

Pathway: NAD(+) biosynthesis (cofactor biosynthesis) in Shewanella sp. (strain MR-4).
